Rotor syndrome
KEGG disease H02057
Category: Inherited metabolic disorder

Rotor syndrome is an autosomal recessive disorder characterized by conjugated hyperbilirubinemia, coproporphyrinuria, and near-absent hepatic uptake of anionic diagnostics. It is linked to mutations predicted to cause complete deficiencies of the organic anion transporting polypeptides OATP1B1 and OATP1B3.

Genes:
* SLCO1B1 (solute carrier organic anion transporter family member 1B1)
* SLCO1B3 (solute carrier organic anion transporter family member 1B3)

Pathways:
* Bile secretion (hsa04976)

Parent group:
* Hyperbilirubinemia

Classification:
* Human diseases in ICD-11 classification > 05 Endocrine, nutritional or metabolic diseases > Metabolic disorders > Inborn errors of metabolism > 5C58  Inborn errors of porphyrin or heme metabolism

Cross-references:
* ICD-11: 5C58.0Y
* ICD-10: E80.6
* MeSH: D006933
* OMIM: 237450

References:
* Strassburg CP. Hyperbilirubinemia syndromes (Gilbert-Meulengracht, Crigler-Najjar, Dubin-Johnson, and Rotor syndrome). Best Pract Res Clin Gastroenterol 24:555-71 (2010) doi:10.1016/j.bpg.2010.07.007
* van de Steeg E et al. Complete OATP1B1 and OATP1B3 deficiency causes human Rotor syndrome by interrupting conjugated bilirubin reuptake into the liver. J Clin Invest 122:519-28 (2012) doi:10.1172/JCI59526
